Reaction: H2O + C6-4-Nitrobenzo-2-oxa-1,3-diazole-galactosylceramide <-> Unknown + beta-D-Galactose (SABIO-RK)

Homo sapiens: beta-glucosidase (EC 3.2.1.21).
  - H2O + C6-4-Nitrobenzo-2-oxa-1,3-diazole-galactosylceramide => Unknown + beta-D-Galactose; rate law Michaelis-Menten; recombinant; pH 6, 37 °C; kcat 0.0255 ± 0.0008333 s^-1, concentration(unknown compound) 0.005 mg/ml, Km(C6-4-Nitrobenzo-2-oxa-1,3-diazole-galactosylceramide) 2.04e-06 ± 3e-08 M, kcat/Km(C6-4-Nitrobenzo-2-oxa-1,3-diazole-galactosylceramide) 1.25e+04 ± 500 M^-1 s^-1